Organism: Solidesulfovibrio magneticus (strain ATCC 700980 / DSM 13731 / RS-1) (Desulfovibrio magneticus)

Sub-pathway: N(2)-formyl-N(1)-(5-phospho-D-ribosyl)glycinamide from N(1)-(5-phospho-D-ribosyl)glycinamide (formate route)
Step 1 of 1: Formate-dependent phosphoribosylglycinamide formyltransferase, gene purT (DMR_37500), UniProt C4XMB3, EC 6.3.1.21
  N(1)-(5-phospho-beta-D-ribosyl)glycinamide + formate + ATP => N(2)-formyl-N(1)-(5-phospho-beta-D-ribosyl)glycinamide + ADP + phosphate + H(+) [RHEA:24829]
  Evidence for the pathway: by sequence model

Pathway: IMP biosynthesis via de novo pathway (purine metabolism) in Solidesulfovibrio magneticus (strain ATCC 700980 / DSM 13731 / RS-1) (Desulfovibrio magneticus).
